a lignin (cpd44568) in ModelSEED biochemistry

formula C160H181O61R3, charge 0; SMILES *OC(CO)C(O)c1ccc(OC(c2cc(OC)c(O)cc2C(CO)C(O)c2ccc(OC(CO)C(O)c3cc(OC)c(OC(c4cc(OC)c5c(c4)C(CO)C(c4ccc(OC(CO)C(O)c6cc(OC)c(O)c(-c7cc(C(=O)C(CO)Oc8ccc(C(O)C(CO)Oc9c(OC)cc(C(O)C(CO)c%10ccc(O)c(OC)c%10)cc9Oc9ccc(C%10OCC%11C(c%12cc(OC)c(O)c(-c%13cc(C(O)C(CO)O*)cc(OC)c%13OC(C=O)CO)c%12)OCC%10%11)cc9OC)cc8OC)cc(OC)c7O)c6)c(OC)c4)O5)C(CO)Oc4ccc(C(O)C(CO)Oc5ccc(CCCO)cc5OC)cc4)c(OC)c3)c(OC)c2)C(CO)O*)c(OC)c1

MetaCyc Lignins

Formed in:
- H2O + a 4-O-methyl-alpha-D-glucuronosyl ester derivative <=> H+ + GLUCURONOXYLAN-4-O-METHYL-D-GLUCURONATE + a lignin (rxn59825)
Consumed in:
- H+ + Glucuronoxylans + a lignin <=> H2O + a lignin--acetylated glucuronoxylan complex (rxn58727)